MOCOS (Homo sapiens): relations recorded in HumanCyc
The pairs below are inferred automatically from reactions and complexes. Any citations are for those, not for the pair itself.

MOCOS catalyses a step that follows the step catalysed by ACOX2 [PMID 8387517]; AKR1D1; AOX1; BZW1; CHDH [PMID 23906661]; CNDP2 [PMID 11302742, 12473676, 19346245]; COX15 [PMID 12474143]; CTH [PMID 10212249, 11302742, 19261609]; D2HGDH [PMID 15070399]; GTPBP3 [PMID 12011058, 12370316]; HAO1; L2HGDH; MTO1 [PMID 12011058, 12370316]; PCYOX1; RETSAT; SLC1A4.
MOCOS catalyses a step that precedes the step catalysed by AARS1 [PMID 7654687, 11302742, 16906134]; AARS2; ACOX2 [PMID 8387517]; AGXT [PMID 6783036]; AGXT2 [PMID 20018850]; AKR1D1; AOX1; BZW1; CHDH [PMID 23906661]; COX15 [PMID 12474143]; D2HGDH [PMID 15070399]; GPT [PMID 1931970]; GPT2 [PMID 11863375]; GTPBP3 [PMID 12011058, 12370316]; HAO1; L2HGDH; MTO1 [PMID 12011058, 12370316]; RETSAT.